Steroid 17-alpha-hydroxylase/17,20 lyase (gene CYP17A1, UniProt P05185, BMDBP00040, locus 26q22-q31)

Organism: Bos taurus
Type: enzyme
EC: 1.14.14.19, 1.14.14.32
General function: Secondary metabolites biosynthesis, transport and catabolism
Specific function: Conversion of pregnenolone and progesterone to their 17-alpha-hydroxylated products and subsequently to dehydroepiandrosterone (DHEA) and androstenedione. Catalyzes both the 17-alpha-hydroxylation and the 17,20-lyase reaction. Involved in sexual development during fetal life and at puberty.

Reactions:
21-Deoxycortisol + Water + Acceptor => 11b-Hydroxyprogesterone + Oxygen + Reduced acceptor
Progesterone + Oxygen + Reduced acceptor => 17-Hydroxyprogesterone + Water + Acceptor
17-Hydroxyprogesterone => Androstenedione
17a-Hydroxypregnenolone => Dehydroepiandrosterone

Pathways:
Lipid metabolism; Steroid Biosynthesis (SMP0087233)

Associated metabolites:
Iron; Heme